# muscle, skeletal, receptor tyrosine kinase
KEGG ortholog K05129
Symbol: MUSK
EC: 2.7.10.1

## Diseases
* Congenital myasthenic syndrome (H00770)
* Fetal akinesia deformation sequence (H00987)

## Functional classification
* KEGG Orthology (KO) > Brite Hierarchies > Protein families: metabolism > Protein kinases
* Enzymes > 2. Transferases > 2.7  Transferring phosphorus-containing groups > 2.7.10  Protein-tyrosine kinases > 2.7.10.1  receptor protein-tyrosine kinase
* Protein kinases > Receptor tyrosine kinases (RTK) > MUSK family

## Genes in model organisms
* Homo sapiens (human): MUSK
* Mus musculus (house mouse): Musk
* Drosophila melanogaster (fruit fly): Nrk
* Rattus norvegicus (rat): Musk
* Danio rerio (zebrafish): musk

## References
* Ip FC et al. Cloning and characterization of muscle-specific kinase in chicken. Mol Cell Neurosci 16:661-73 (2000) doi:10.1006/mcne.2000.0892
